Organism: Mus musculus
Source: PhosphoSitePlus regulatory sites

Modified sites with a known effect (1):
- Y12 phosphorylation: RRKFGDDyQVVTTSS | function: activity, inhibited | note: enhances channel deactivation; decreases channel conductance | PMID 19773548; 26377476

Protein: Kcnj3 (potassium inwardly-rectifying channel, subfamily J, member 3)
Protein type: Channel, potassium; Membrane protein, integral; Membrane protein, multi-pass
UniProt: P63250
